Candidate Homo sapiens genes, from OCR of the figure and alias matching: PLCG2, PLCB2, LEPR, PLCB1, GNA11, GNA14, GNA15, PLCB4, GNAQ, PLCB3, PLCG1

Caption: Receptor-mediated regulation of TRPC channels. 5-HT2C receptors (Gq protein-coupled receptors) and leptin receptors (type 1 cytokine receptors) open TRPC channels via the PLC signaling pathway. Note that leptin receptors activate PI3K prior to PLC activation.
Paper: Ion channels in the central regulation of energy and glucose homeostasis. Jong-Woo Sohn. Front Neurosci. 2013;7:85. PMC3661948, Figure 4
Pathway figure: Receptor-mediated regulation of TRPC channels
